Stk10 (MGI:MGI:1099439)
Organism: Mus musculus
Type: Gene Ontology causal activity model

Annotated activities:
- Stk10 has protein serine/threonine kinase activity [author statement supported by traceable reference: PMID 8956278]